MNXR205898: reaction in the MetaNetX namespace

Reaction: Phosphatidylcholine + cholesterol = cholesterol ester + 2-Stearoylglycerophosphocholine
Not balanced or not checked.
Compounds:
- Phosphatidylcholine (MNXM1564056; vmhM:pchol_hs), C10H18NO8P*2, charge 0, SMILES [*]C(=O)OCC(COP(=O)([O-])OCC[N+](C)(C)C)OC([*])=O
- cholesterol (MNXM726122; chebi:16113), C27H46O, charge 0, SMILES CC(C)CCC[C@@H](C)[C@H]1CC[C@H]2[C@@H]3CC=C4C[C@@H](O)CC[C@]4(C)[C@H]3CC[C@]12C
- cholesterol ester (MNXM1564118; vmhM:xolest2_hs), C28H45O2*, charge 0, SMILES [*]C(=O)O[C@H]1CC[C@@]2(C)C(=CC[C@H]3[C@@H]4CC[C@H]([C@H](C)CCCC(C)C)[C@@]4(C)CC[C@@H]32)C1
- 2-Stearoylglycerophosphocholine (MNXM1582928; vmhM:pchol2ste_hs)

The same reaction in each source database:
- VMH LCAT22e: cholesterol + Phosphatidylcholine => cholesterol ester + 2-Stearoylglycerophosphocholine
